Organism: Arabidopsis thaliana
Assembly: Heterotetramer

Components:
1. myo-inositol hexakisphosphate (CHEBI:17401), 1 copy
2. zinc(2+) (CHEBI:29105), 3 copies
3. TIR1 (Protein TRANSPORT INHIBITOR RESPONSE 1, UniProt Q570C0), 1 copy
4. CUL1 (Cullin-1, UniProt Q94AH6), 1 copy
5. ASK9 (SKP1-like protein 9, UniProt Q9LSX9), 1 copy
6. RBX1B (RING-box protein 1b, UniProt Q9M2B0), 1 copy

Ligands: indole-3-acetic acid (IAA) (CHEBI:16411)
EC: 2.3.2.27
Evidence: biological system reconstruction evidence based on inference from background scientific knowledge used in manual assertion (ECO:0005547)
References: PMID 17410169, PMID 21554755

Complex: SCF(TIR1) ubiquitin ligase complex, variant CUL1-RBX1B-ASK9
Complex Portal accession: CPX-1543
Also called: CRL1 complex; Cullin-RING Ligase 1 complex; Cullin-RING ubiquitin Ligase 1 complex; Cullin-Really Interesting New Gene E3 Ligase 1; Cullin-RING E3 ubiquitin ligase 1; SCF-TIR1 ubiquitin-ligase complex

SCF-TIR1 is a member of the SCF (Skp1-Cullin-F-box) E3 ubiquitin ligase family, which catalyse the last step of ubiquitination cascade, promoting transfer of ubiquitin from an E2 enzyme to form a covalent bond with a substrate lysine. It perceives auxin signal and degrades Aux/IAA transcription repressors.

Properties: CUL1 is elongated and functions as a scaffold in the complex. ASK9 binds to the N-terminal region of CUL1 and acts as an adapter recruiting the F-box protein TIR1 which binds to indole-3-acetic acid (IAA) and the substrate, Aux/IAA transcription repressors. RBX1B binds to the C-terminal cullin-homology domain of CUL1 and recruits E2 enzyme. The leucine-rich repeat domain of TIR1 contains an inositol hexakisphosphate co-factor and recognizes auxin and the Aux/IAA polypeptide substrate through a single surface pocket. Anchored to the base of the TIR1 pocket, auxin binds to a partially promiscuous site. Docked on top of auxin, the Aux/IAA substrate peptide occupies the rest of the TIR1 pocket and completely encloses the hormone-binding site. By filling in a hydrophobic cavity at the protein interface, auxin enhances the TIR1-substrate interactions by acting as a molecular glue.

Gene Ontology: response to auxin (GO:0009733); SCF ubiquitin ligase complex (GO:0019005); auxin-activated signaling pathway (GO:0009734)